Reactions and enzymes of one metabolic pathway
- caffeoyl-CoA O-methyltransferase (EC 2.1.1.104) [Arabidopsis thaliana At1g67980, At4g26220, CCOAOMT1]; tricetin 3',4',5'-O-trimethyltransferase (EC 2.1.1.169); tricin synthase (EC 2.1.1.175); no enzyme assigned: S-adenosyl-L-methionine + tricetin = S-adenosyl-L-homocysteine + 3'-O-methyltricetin
   note: natural substrates
   ids: MetaCyc RXN-11582; BRENDA BR49276
- no enzyme assigned; tricetin 3',4',5'-O-trimethyltransferase (EC 2.1.1.169); tricin synthase (EC 2.1.1.175): S-adenosyl-L-methionine + 3'-O-methyltricetin = S-adenosyl-L-homocysteine + 3',5'-O-dimethyltricetin
   note: natural substrates
   ids: MetaCyc RXN-11583; BRENDA BR49277
Gene names in square brackets are Swiss-Prot proteins with that EC number.

Pathway: tricetin methylation (MetaCyc pathway; reactions matched in BKMS-react)